EC 3.4.21.122: transmembrane protease serine 2

Reaction catalysed:
- The enzyme cleaves angiotensin-converting enzyme 2 (EC 3.4.17.23) and cleaves influenzea A and B virus and coronavirus spike glycoproteins at arginine residues
Other names: epitheliasin
Comments:
- The enzyme, present in mammalia, cleaves and inactivates EC 3.4.17.23 at arginine residues in the region R697 to R716, which enhances influenza and coronavirus uptake.
- The enzyme also cleaves and activates influenza and coronavirus spike glycoproteins and thus facilitates virus-cell membrane fusions.
- The cleavage of SARS-COV2 spike glycoprotein occurs between the S2 and S2' site at SKPSKR/SFIEDL, while the cleavage of MERS-COV glycoprotein occurs at GSRSAR/SAIEDL.
Class: Hydrolases (EC 3.-.-.-) > Acting on peptide bonds (peptidases) (EC 3.4.-.-) > Serine endopeptidases (EC 3.4.21.-)

Swiss-Prot proteins (2 in 2 organisms):
- Homo sapiens (Human): TMPRSS2 (O15393)
- Mus musculus (Mouse): Tmprss2 (Q9JIQ8)
